24-methylenelophenol,ferrocytochrome-b5:oxygen oxidoreductase (C-4alpha-methyl-hydroxylating)
KEGG reaction R12378

## Equation
24-Methylenelophenol + 6 Ferrocytochrome b5 + 3 Oxygen + 6 H+ <=> 3beta-Hydroxyergosta-7,24(24(1))-dien-4alpha-carboxylate + 6 Ferricytochrome b5 + 4 H2O

## Compounds
  H2O (C00001, H2O)
  Oxygen (C00007, O2)
  H+ (C00080, H)
  Ferricytochrome b5 (C00996)
  Ferrocytochrome b5 (C00999)
  24-Methylenelophenol (C11522, C29H48O)
  3beta-Hydroxyergosta-7,24(24(1))-dien-4alpha-carboxylate (C22119, C29H46O3)

## Substrate-product pairs
  24-Methylenelophenol / 3beta-Hydroxyergosta-7,24(24(1))-dien-4alpha-carboxylate (RC03537)

## Pathways
  Steroid biosynthesis (map00100)
  Metabolic pathways (map01100)
  Biosynthesis of secondary metabolites (map01110)

## Modules
  Phytosterol biosynthesis, squalene 2,3-epoxide => campesterol/sitosterol (M00917)

## Enzymes
  plant 4alpha-monomethylsterol monooxygenase (EC 1.14.18.11)

## Orthologs
  plant 4alpha-monomethylsterol monooxygenase (SMO2, K14424): Arabidopsis SMO2-1, SMO2-2

## Comment
  three-step reaction (see R12372+R12373+R12374)
